MNXR119950: maackiain monooxygenase

Reaction: NAD(P) + 1alpha-hydroxy-maackiain + H2O = NAD(P)H + (-)-maackiain + O2
Not balanced or not checked.
Compounds:
- NAD(P) (MNXM137; metacycM:NAD-P-OR-NOP), C21H25N7O14P2*, charge -1, SMILES [*]O[C@@H]1[C@H](O)[C@@H](COP(=O)([O-])OP(=O)([O-])OC[C@H]2O[C@@H]([N+]3=CC=CC(C(N)=O)=C3)[C@H](O)[C@@H]2O)O[C@H]1N1C=NC2=C(N)N=CN=C21
- 1alpha-hydroxy-maackiain (MNXM148609; metacycM:CPD-17457), C16H12O6, charge 0, SMILES O=C1C=CC2(O)C(=C1)OC[C@H]1C3=CC4=C(C=C3O[C@H]12)OCO4
- H2O (WATER; mnx:WATER), H2O, charge 0, SMILES [H]O[H]
- NAD(P)H (MNXM162231; metacycM:NADH-P-OR-NOP), C21H26N7O14P2*, charge -2, SMILES [*]O[C@@H]1[C@H](O)[C@@H](COP(=O)([O-])OP(=O)([O-])OC[C@H]2O[C@@H](N3C=CCC(C(N)=O)=C3)[C@H](O)[C@@H]2O)O[C@H]1N1C=NC2=C1N=CN=C2N
- (-)-maackiain (MNXM734438; chebi:99), C16H12O5, charge 0, SMILES OC1=CC2=C(C=C1)[C@@H]1OC3=CC4=C(C=C3[C@@H]1CO2)OCO4
- O2 (MNXM735438; chebi:15379), O2, charge 0, SMILES O=O
EC numbers: 1.14.13

The same reaction in each source database:
- MetaCyc RXN-16215 (maackiain monooxygenase): (-)-maackiain + NAD(P)H + H+ + dioxygen => 1alpha-hydroxy-maackiain + NAD(P)+ + H2O
- ModelSEED rxn46545 (maackiain monooxygenase): O2 + H+ + (-)-Maackiain + NADH-P-OR-NOP = H2O + NAD-P-OR-NOP + 1alpha-hydroxy-maackiain
